Reaction: 2 a reduced ferredoxin [iron-sulfur] cluster (MNXM169) + 2 H(+) (MNXM1) + (5S)-albaflavenol (MNXM733102) + O2 (MNXM735438) = 2 an oxidized ferredoxin [iron-sulfur] cluster (MNXM178) + albaflavenone (MNXM732082) + 2 H2O (WATER)
Mass and charge balanced.
Compounds:
- a reduced ferredoxin [iron-sulfur] cluster (MNXM169; metacycM:Reduced-ferredoxins), Fe2S2*8, charge 1, SMILES [*][*][Fe+2]1([*][*])[S-2][Fe+3]([*][*])([*][*])[S-2]1
- H(+) (MNXM1; mnx:PROTON), H, charge 1, SMILES [H+]
- (5S)-albaflavenol (MNXM733102; chebi:51480), C15H24O, charge 0, SMILES CC1=C2[C@@H](O)C[C@H](C)[C@]23CC[C@@H](C3)C1(C)C
- O2 (MNXM735438; chebi:15379), O2, charge 0, SMILES O=O
- an oxidized ferredoxin [iron-sulfur] cluster (MNXM178; metacycM:Oxidized-ferredoxins), Fe2S2*8, charge 2, SMILES [*][*][Fe+3]1([*][*])[S-2][Fe+3]([*][*])([*][*])[S-2]1
- albaflavenone (MNXM732082; chebi:51460), C15H22O, charge 0, SMILES CC1=C2C(=O)C[C@H](C)[C@]23CC[C@@H](C3)C1(C)C
- H2O (WATER; mnx:WATER), H2O, charge 0, SMILES [H]O[H]

The same reaction in each source database:
- MetaCyc: (5S)-albaflavenol + dioxygen + 2 a reduced ferredoxin [iron-sulfur] cluster + 2 H+ => albaflavenone + 2 H2O + 2 an oxidized ferredoxin [iron-sulfur] cluster

Names: epi-isozizaene 5-monooxygenase; (+)-epi-isozizaene,NADPH:oxygen oxidoreductase (5-hydroxylating); CYP170A1

Source identifiers: MetaCyc RXN-9352
MetaNetX MNXR191327
